N(epsilon)-GMP-L-lysyl-[protein] (cpd42599) in ModelSEED biochemistry

Formed in:
- GTP + L-lysyl-[protein] <=> PPi + H+ + N(epsilon)-GMP-L-lysyl-[protein] (rxn49315)
Consumed in:
- 2 H+ + a 5'-end diphospho-(purine-ribonucleoside) in mRNA + N(epsilon)-GMP-L-lysyl-[protein] <=> a 5'-end (5'-triphosphoguanosine)-(purine-ribonucleoside) in mRNA + L-lysyl-[protein] (rxn53735)
- 2 H+ + N(epsilon)-GMP-L-lysyl-[protein] + a 5'-end diphospho-adenosine in mRNA <=> a 5'-end (5'-triphosphoguanosine)-adenosine in mRNA + L-lysyl-[protein] (rxn54941)
- 2 H+ + N(epsilon)-GMP-L-lysyl-[protein] + a 5'-end diphospho-guanosine in mRNA <=> a 5'-end (5'-triphosphoguanosine)-guanosine in mRNA + L-lysyl-[protein] (rxn54943)
- 2 H+ + N(epsilon)-GMP-L-lysyl-[protein] + a 5'-end diphospho-ribonucleoside in mRNA <=> a 5'-end (5'-triphosphoguanosine)-(ribonucleoside) in mRNA + L-lysyl-[protein] (rxn56219)